Pathway figure: Biosynthetic pathway of 1-phenylethylisoquinoline-derived PIAs
Paper: De novo synthesis of 1-phenethylisoquinoline in engineered Escherichia coli. Yaping Mao, et al. Synth Syst Biotechnol. 2025;10(1). PMC11625190, F1
Possible Homo sapiens genes, matched automatically to the figure's text: PSS, DDC, ADH7

Caption: Biosynthetic pathway of 1-phenylethylisoquinoline-derived PIAs. (A) Native biosynthetic route of PIA products. The shikimate pathway products phenylalanine and tyrosine are proposed to be processed to 4-hydroxydihydrocinnamaldehyde (4-HDCA, 4) and dopamine (3), respectively, which are then joined through a Pictet–Spengler reaction to form the 1-phenethylisoquinoline (1) scaffold. Solid arrows indicate identified steps, and the dashed arrows show unknown modification reactions. (B) Heterologous pathway of 1 in tobacco for the production of colcine precursors. (C) Heterologous production of 1 in microbes from multicarbon precursor. ʟ-DOPA (2), levodopa; 4-HPP, 3-(4-hydroxyphenyl) propanol; PAL, phenylalanine ammonia-lyase; C4H, cinnamate 4-hydroxylase; 4CL, 4-coumarate CoA ligase; CCR, cinnamoyl-CoA reductase; DBR, NADPH-dependent double-bond reductase; AER, NADPH-dependent 2-alkenal reductase; TYR, tyrosinase; TyrH, tyrosine hydroxylase; DODC, tyrosine/DOPA decarboxylase; PSS, 1-phenylethylisoquinoline scaffold synthase; OMT, O-methyltransferase; NMT, N-methyltransferase; CYP, cytochrome P450; CAR, carboxylic acid reductase; NOX, NAD(P)H oxidase; ADH7, alcohol dehydrogenase 7
